# Secologanin <=> Gentiopicrin
KEGG reaction R08500

Equation
Secologanin <=> Gentiopicrin

Compounds
Secologanin (C01852, C17H24O10)
Gentiopicrin (C09782, C16H20O9)

Substrate-product pairs
Secologanin / Gentiopicrin (RC02194)

Pathways
Monoterpenoid biosynthesis (map00902)
Biosynthesis of secondary metabolites (map01110)

Comment
unclear reaction
incomplete reaction
